Compound: Phantomolin
KEGG compound C09527

## Properties
- Formula: C21H26O6
- Exact mass: 374.1729
- Mol weight: 374.43

## Classification
- Phytochemical compounds > Terpenoids > Sesquiterpenoids (C15) > Germacrenes

## Cross-references
- CAS: 55306-08-6
- PubChem: 11718
- ChEBI: 8041
- KNApSAcK: C00003348
- NIKKAJI: J12.898H
